MNXR157248: Fatty-Acid- Coenzyme A Ligase

Reaction: diphosphate + H(+) + AMP + (11Z)-octadecenoyl-CoA = ATP + CoA + vaccenic acid
Mass and charge balanced.
Compounds:
- diphosphate (MNXM11; chebi:33019), HO7P2, charge -3, SMILES [H]OP(=O)([O-])OP(=O)([O-])[O-]
- H(+) (MNXM1; mnx:PROTON), H, charge 1, SMILES [H+]
- AMP (MNXM728294; chebi:456215), C10H12N5O7P, charge -2, SMILES NC1=NC=NC2=C1N=CN2[C@@H]1O[C@H](COP(=O)([O-])[O-])[C@@H](O)[C@H]1O
- (11Z)-octadecenoyl-CoA (MNXM728520; chebi:75121), C39H64N7O17P3S, charge -4, SMILES CCCCCC/C=C\CCCCCCCCCC(=O)SCCNC(=O)CCNC(=O)[C@H](O)C(C)(C)COP(=O)([O-])OP(=O)([O-])OC[C@H]1O[C@@H](N2C=NC3=C2N=CN=C3N)[C@H](O)[C@@H]1OP(=O)([O-])[O-]
- ATP (MNXM3; chebi:30616), C10H12N5O13P3, charge -4, SMILES NC1=NC=NC2=C1N=CN2[C@@H]1O[C@H](COP(=O)([O-])OP(=O)([O-])OP(=O)([O-])[O-])[C@@H](O)[C@H]1O
- CoA (MNXM727276; chebi:57287), C21H32N7O16P3S, charge -4, SMILES CC(C)(COP(=O)([O-])OP(=O)([O-])OC[C@H]1O[C@@H](N2C=NC3=C2N=CN=C3N)[C@H](O)[C@@H]1OP(=O)([O-])[O-])[C@@H](O)C(=O)NCCC(=O)NCCS
- vaccenic acid (MNXM739463; chebi:36023), C18H34O2, charge 0, SMILES CCCCCCC=CCCCCCCCCCC(=O)O

The same reaction in each source database:
- BiGG FACOAL1812_1 (Fatty-Acid- Coenzyme A Ligase): AMP C10H12N5O7P + Diphosphate + 11-Octadecenoyl Coenzyme A = ATP C10H12N5O13P3 + Coenzyme A + Vaccenic acid
